Pathway figure: Proposed Steps in the TMC biosynthetic pathway
Paper: Biochemical and Structural Characterization of the Tautomycetin Thioesterase: Analysis of a Stereoselective Polyketide Hydrolase. Jamie B. Scaglione, et al. Angew Chem Int Ed Engl. ;49(33):5726-5730. PMC3033191, F2

Caption: Proposed Steps in the TMC biosynthetic pathway. Abbreviations: KS – ketosynthase, AT – acyltransferase, ACP – acyl carrier protein, DH – dehydratase, KR – ketoreductase, ER – enoylreductase, TE – thioesterase. Domains predicted to be inactive are marked with an “X”. Domains that are active but not utilized are indicated with an “*”. The ordering of post-PKS tailoring reactions is unknown.
